A drug

## Properties
* Formula: C14H10Cl4
* Exact mass: 317.9537
* Mol weight: 320.03

## Efficacy
* Antineoplastic, Steroid biosynthesis inhibitor

## Diseases
* Adrenal cortical carcinoma

## Targets
* CYP17A1

## Pathways of the targets
* Steroid hormone biosynthesis (hsa00140)
* Cushing syndrome (hsa04934)

## Networks
* CRH-ACTH-cortisol signaling (nt06310)

## Interactions
* Drug interaction

This drug is Mitotane (JAN/USP/INN).
KEGG drug D00420
Also called: Lysodren (TN)

## Classification
* Anatomical Therapeutic Chemical (ATC) classification > L ANTINEOPLASTIC AND IMMUNOMODULATING AGENTS > L01 ANTINEOPLASTIC AGENTS > L01X OTHER ANTINEOPLASTIC AGENTS > L01XX Other antineoplastic agents > L01XX23 Mitotane
* USP drug classification > Antineoplastics > Antineoplastics, Other > Mitotane
* Therapeutic category of drugs in Japan > 2  Agents affecting individual organs > 24  Hormones > 249  Miscellaneous > 2499  Others
* Target-based classification of drugs > Enzymes > Oxidoreductases (EC1) > Cytochrome P450 > CYP17A1
* New drug approvals in Europe [br08329.html] > European public assessment reports (EPAR) authorised medicine

## Comment
* Therapeutic category: 2499
* ATC code: L01XX23
* Product: D00420<JP/US>

## Cross-references
* CAS: 53-19-0
* PubChem: 7847486
* ChEBI: 6954
* LigandBox: D00420
* NIKKAJI: J1.366H
